Equation: glutathione = L-cysteinylglycine + 5-oxo-L-proline
Left side:
- glutathione [glutathionate(1−)]: CHEBI:57925; formula C10H16N3O6S, charge -1; SMILES [NH3+][C@@H](CCC(=O)N[C@@H](CS)C(=O)NCC(=O)[O-])C(=O)[O-]
Right side:
- L-cysteinylglycine [L-cysteinylglycine zwitterion]: CHEBI:61694; formula C5H10N2O3S, charge 0; SMILES [NH3+][C@@H](CS)C(=O)NCC(=O)[O-]
- 5-oxo-L-proline [5-oxo-L-prolinate]: CHEBI:58402; formula C5H6NO3, charge -1; SMILES O=C1CC[C@@H](C(=O)[O-])N1
Reaction SMILES (left to right): [NH3+][C@@H](CCC(=O)N[C@@H](CS)C(=O)NCC(=O)[O-])C(=O)[O-]>>[NH3+][C@@H](CS)C(=O)NCC(=O)[O-].O=C1CC[C@@H](C(=O)[O-])N1
Status: approved, chemically balanced.

Enzymes curated in Swiss-Prot (16 proteins, 11 organisms):
- Arabidopsis thaliana (Mouse-ear cress): GGCT2 (Q84MC1; physiological direction left-to-right; experimental; PMID:25716890); GGCT2 (Q84QC1; physiological direction left-to-right; experimental; PMID:25716890)
- Escherichia coli (strain K12): chaC (P39163; experimental; PMID:27913623)
- Homo sapiens (Human): CHAC2 (Q8WUX2; experimental; PMID:27913623); CHAC1 (Q9BUX1; experimental; PMID:27913623)
- Mus musculus (Mouse): Chac1 (Q8R3J5; experimental; PMID:23070364); Chac2 (Q9CQG1; experimental; PMID:27913623)
- Saccharomyces cerevisiae (strain ATCC 204508 / S288c) (Baker's yeast): GCG1 (P32656; experimental; PMID:23070364)
- Bos taurus (Bovine): CHAC2 (Q0IIH4; by similarity)
- Danio rerio (Zebrafish) (Brachydanio rerio): chac2 (Q4KMJ1; by similarity); chac1 (Q5SPB6; by similarity)
- Gallus gallus (Chicken): chac2 (Q5ZI66; by similarity)
- Rattus norvegicus (Rat): Chac1 (B3STU3; by similarity); Chac2 (Q641Z5; by similarity)
- Schizosaccharomyces pombe (strain 972 / ATCC 24843) (Fission yeast): SPBC31F10.03 (P87305; by similarity)
- Xenopus laevis (African clawed frog): chac2 (Q5PPV4; by similarity)

Literature: PMID:23070364

Enzyme classification: EC 4.3.2.7, glutathione-specific gamma-glutamylcyclotransferase
Gene Ontology function: GO:0061928 glutathione specific gamma-glutamylcyclotransferase activity
Cross-references: Reactome R-HSA-6785928.4; EcoCyc RXN-19024; MetaCyc RXN-19024; KEGG R11861
Rhea entry RHEA:47724.
